ginsenoside degradation III

Organisms with evidence: Panax ginseng
Source: PlantCyc 17.0

Identifier: PWY-6413
Pathway class: Terpenoid Degradation
Expected taxonomic range: Panax
References: PMID 11456082, 12920566, 16962103, 11748374, 15356323, 18557901, 19629651, 19160799

Summary:
Ginseng is the famous oriental medicinal herb Panax sps used as a drug since ancient times. The active ingredients in ginseng are glycosylated triterpene saponins called ginsenosides [PMID 12920566]. More than 30 kinds of ginsenosides are known. Based on the aglycone skeleton they are classified into two groups; the dammarenediol-type and oleanane-type [PMID 16962103]. The ginsenosides differ from one another only by the type, the number, the sites of attachment of sugar moieties and the number of hydroxyl groups. However, the biological activities of the ginsenosides differ extensively. The pharmacological activities of various ginsenosides include cardio-protective, immuno-modulatory, anti-fatigue, antitumour [PMID 11748374] and hepato-protective effects. The roots of Panax ginseng contain the triterpene saponins and undergo specific developmental changes to function as an organ that synthesizes the ginsenosides. The various types of ginsenosides accumulate with age [PMID 15356323]. The chemical synthesis of ginsenosides has not been feasible and little is known about the genes and biochemical pathways. The ginsenoside backbones are synthesized from the polyisoprenoid biosynthesis (E. coli) by cyclization of (S)-2,3-epoxysqualene [PMID 15356323]. The cyclization leads to a branch point for the sterol and triterpene pathways. Based on the aglycone backbone they are classified into 3 types: protopanaxdiol-type, protopanaxtriol-type, and oleanane-type saponins [PMID 12920566]. The triterpene backbone undergoes various modifications, such as oxidation, substitution, and glycosylation to give the characteristic ginsenosides. The most extensively researched ginseng compounds are Rb1, Rb2, Rc, Rd, Rg1, Rg2, ginsenoside Rg3, Re, Rf, Rh1 and ginsenoside Rh2 [PMID 18557901]. ginsenoside Rg3 has been isolated from Panax ginseng, its precursor and enzyme catalyzing its formation in the plant has not been identified. As its application in anti cancer research is immense, it has been isolated from bacteria and fungi depicted in this pathway. In this pathway, the downstream product of ginsenoside Rg3 has been identified as ginsenoside Rh2 and the enzyme catalyzing this reaction has been isolated and characterized [PMID 11456082]. ginsenoside Rh2 has been studied for its effect of cell cycle arrest in breast cancer studies [PMID 19629651], anti tumour activity [PMID 19160799] and sevral other drug effects.

Reaction steps:
1. (20S)-ginsenoside Rg3 + H2O => (20S)-ginsenoside Rh2 + D-glucopyranose (EC 3.2.1.193; RXN-11142)
   enzyme: ginsenoside β- glucosidase [Panax ginseng], gene not recorded; evidence: PMID 11456082. Note: An enzyme was isolated from roots of Panax ginseng. The protein was purified using ion exchange chromatography and biochemically characterized. The enzyme catalyzed the conversion of ginsenoside Rg3 to ginsenoside Rh2, it hydrolyzes the β- (1- 2)-glucoside bond of ginsenoside Rg3. It also exhibited considerable functional variation from other beta glucosidases.
